A pathway curated in 110 organisms.

Members:
- Aromatic amino acid aminotransferase 4 (EC 2.6.1.57, 2.6.1.58, 2.6.1.70), 1 protein: an aromatic L-alpha-amino acid + 2-oxoglutarate = an aromatic oxo-acid + L-glutamate; tetrahydro-4-hydroxyphenylpyruvate + L-phenylalanine = tetrahydrotyrosine + 3-phenylpyruvate; L-phenylalanine + 2-oxoglutarate = 3-phenylpyruvate + L-glutamate; L-tyrosine + 2-oxoglutarate = 3-(4-hydroxyphenyl)pyruvate + L-glutamate; L-phenylalanine + pyruvate = 3-phenylpyruvate + L-alanine; 3-phenylpyruvate + L-aspartate = oxaloacetate + L-phenylalanine
- Phenylpyruvate reductase (EC 1.1.1.110), 1 protein: (R)-3-phenyllactate + NAD(+) = 3-phenylpyruvate + NADH + H(+)
- Cinnamoyl-CoA:phenyllactate CoA-transferase (EC 2.8.3.17), 1 protein: (E)-cinnamoyl-CoA + (R)-3-phenyllactate = (R)-3-phenyllactoyl-CoA + (E)-cinnamate
- (R)-phenyllactyl-CoA dehydratase alpha subunit (EC 4.2.1.175), 1 protein: (R)-3-phenyllactoyl-CoA = (E)-cinnamoyl-CoA + H2O; (R)-3-(4-hydroxyphenyl)lactoyl-CoA = (E)-4-coumaroyl-CoA + H2O; (R)-3-(indol-3-yl)lactoyl-CoA = (E)-3-(indol-3-yl)acryloyl-CoA + H2O
- (R)-phenyllactyl-CoA dehydratase beta subunit (EC 4.2.1.175), 1 protein: (R)-3-phenyllactoyl-CoA = (E)-cinnamoyl-CoA + H2O; (R)-3-(4-hydroxyphenyl)lactoyl-CoA = (E)-4-coumaroyl-CoA + H2O; (R)-3-(indol-3-yl)lactoyl-CoA = (E)-3-(indol-3-yl)acryloyl-CoA + H2O
- (R)-phenyllactate dehydratase activator (EC 3.6.1.-), 1 protein
- Cinnamate reductase (EC 1.3.1.-), 1 protein: 3-phenylpropanoate + NAD(+) = (E)-cinnamate + NADH + H(+)

Sub-pathway: acetoacetate and fumarate from L-phenylalanine
Step 1 of 6:
- Phenylalanine-4-hydroxylase (EC 1.14.16.1), 10 proteins: (6R)-L-erythro-5,6,7,8-tetrahydrobiopterin + L-phenylalanine + O2 = (4aS,6R)-4a-hydroxy-L-erythro-5,6,7,8-tetrahydrobiopterin + L-tyrosine
- Phenylalanine-4-hydroxylase (EC 1.14.16.1, 1.14.16.4), 2 proteins: (6R)-L-erythro-5,6,7,8-tetrahydrobiopterin + L-phenylalanine + O2 = (4aS,6R)-4a-hydroxy-L-erythro-5,6,7,8-tetrahydrobiopterin + L-tyrosine; (6R)-L-erythro-5,6,7,8-tetrahydrobiopterin + L-tryptophan + O2 = 5-hydroxy-L-tryptophan + (4aS,6R)-4a-hydroxy-L-erythro-5,6,7,8-tetrahydrobiopterin
- Protein henna (EC 1.14.16.1, 1.14.16.4), 1 protein: (6R)-L-erythro-5,6,7,8-tetrahydrobiopterin + L-phenylalanine + O2 = (4aS,6R)-4a-hydroxy-L-erythro-5,6,7,8-tetrahydrobiopterin + L-tyrosine; (6R)-L-erythro-5,6,7,8-tetrahydrobiopterin + L-tryptophan + O2 = 5-hydroxy-L-tryptophan + (4aS,6R)-4a-hydroxy-L-erythro-5,6,7,8-tetrahydrobiopterin
Step 2 of 6:
- Tyrosine aminotransferase (EC 2.6.1.5), 9 proteins: L-tyrosine + 2-oxoglutarate = 3-(4-hydroxyphenyl)pyruvate + L-glutamate
Step 3 of 6:
- 4-hydroxyphenylpyruvate dioxygenase (EC 1.13.11.27), 21 proteins: 3-(4-hydroxyphenyl)pyruvate + O2 = homogentisate + CO2
- 4-hydroxyphenylpyruvate dioxygenase (EC 1.13.11.27, 2.1.1.348), 5 proteins: 3-(4-hydroxyphenyl)pyruvate + O2 = homogentisate + CO2; an adenosine in mRNA + S-adenosyl-L-methionine = an N(6)-methyladenosine in mRNA + S-adenosyl-L-homocysteine + H(+)
- Probable 4-hydroxyphenylpyruvate dioxygenase 2 (EC 1.13.11.27), 1 protein: 3-(4-hydroxyphenyl)pyruvate + O2 = homogentisate + CO2
- 4-hydroxyphenylpyruvate dioxygenase a (EC 1.13.11.27, 2.1.1.348), 1 protein: 3-(4-hydroxyphenyl)pyruvate + O2 = homogentisate + CO2; an adenosine in mRNA + S-adenosyl-L-methionine = an N(6)-methyladenosine in mRNA + S-adenosyl-L-homocysteine + H(+)
Step 4 of 6:
- Homogentisate 1,2-dioxygenase (EC 1.13.11.5), 84 proteins: homogentisate + O2 = 4-maleylacetoacetate + H(+)
- Homogentisate 1,2-dioxygenase hmgA (EC 1.13.11.5), 1 protein: homogentisate + O2 = 4-maleylacetoacetate + H(+)
Step 5 of 6:
- Maleylacetoacetate isomerase (EC 5.2.1.2), 4 proteins: 4-maleylacetoacetate = 4-fumarylacetoacetate
- Maleylacetoacetate isomerase (EC 5.2.1.2, 2.5.1.18), 3 proteins: 4-maleylacetoacetate = 4-fumarylacetoacetate; RX + glutathione = an S-substituted glutathione + a halide anion + H(+)
- Probable maleylacetoacetate isomerase (EC 5.2.1.2), 2 proteins: 4-maleylacetoacetate = 4-fumarylacetoacetate
- Maleylacetoacetate isomerase maiA (EC 5.2.1.2), 1 protein: 4-maleylacetoacetate = 4-fumarylacetoacetate
- Probable maleylacetoacetate isomerase 1 (EC 5.2.1.2, 2.5.1.18), 1 protein: 4-maleylacetoacetate = 4-fumarylacetoacetate; RX + glutathione = an S-substituted glutathione + a halide anion + H(+)
- Probable maleylacetoacetate isomerase 2 (EC 5.2.1.2, 2.5.1.18), 1 protein: 4-maleylacetoacetate = 4-fumarylacetoacetate; RX + glutathione = an S-substituted glutathione + a halide anion + H(+)
Step 6 of 6:
- Fumarylacetoacetase (EC 3.7.1.2), 9 proteins: 4-fumarylacetoacetate + H2O = acetoacetate + fumarate + H(+)
- Fumarylacetoacetase fahA (EC 3.7.1.2), 1 protein: 4-fumarylacetoacetate + H2O = acetoacetate + fumarate + H(+)

Sub-pathway: phenylacetate from L-phenylalanine
Step 2 of 3:
- Primary amine oxidase (EC 1.4.3.21), 1 protein: a primary methyl amine + O2 + H2O = an aldehyde + H2O2 + NH4(+); 2-phenylethylamine + O2 + H2O = 2-phenylacetaldehyde + H2O2 + NH4(+)
Step 3 of 3:
- Phenylacetaldehyde dehydrogenase (EC 1.2.1.39), 1 protein: 2-phenylacetaldehyde + NAD(+) + H2O = 2-phenylacetate + NADH + 2 H(+)

Pathway: L-phenylalanine degradation (amino-acid degradation).
